# AGPS, alkyldihydroxyacetonephosphate synthase, peroxisomal-like (Macaca mulatta)

Lipid-related gene in the LIPID MAPS Proteome Database (LMP013750). Gene ID 702139.

Map Location: chromosome:12